Molindone
Mus musculus, Comparative Toxicogenomics Database, MeSH D008972

Interactions in context:
- Molindone results in increased expression of and results in increased secretion of PRL protein (PMID 26327279)
